EC 3.7.1.3, kynureninase (SABIO-RK enzyme)
Other names: L-kynurenine hydrolase
Class: Hydrolases > Acting on carbon-carbon bonds > In ketonic substances

Reactions measured:
- H2O + L-Kynurenine <-> L-Alanine + Anthranilate
- H2O + 3-Hydroxy-L-kynurenine <-> L-Alanine + 3-Hydroxyanthranilate
- H2O + Formylkynurenine <-> L-Alanine + Formylanthranilate
- H2O + Betamipron <-> L-Alanine + Benzoate
- H2O + gamma-(o-Aminophenyl)-L-homoserine <-> L-Alanine + o-Aminobenzaldehyde
- H2O + 5-Fluoro-L-kynurenine <-> L-Alanine + 5-Fluoroanthranilate
- H2O + 4-Fluoro-L-kynurenine <-> L-Alanine + 4-Fluoroanthranilate
- H2O + 3-Hydroxykynurenine <-> L-Alanine + 3-Hydroxyanthranilate